MNXR133284: glutamate--cysteine ligase

Reaction: L-leucine (MNXM1106761) + ATP (MNXM3) + L-glutamate (MNXM741173) = ADP (MNXM40333) + h-gamma-Glu-leu-oh (MNXM726306) + phosphate (MNXM9)
Mass and charge balanced.
EC numbers: 6.3.2.2 (glutamate--cysteine ligase)

The same reaction in each source database:
- SABIO-RK 7210: ATP + L-Leucine + L-Glutamate = ADP + Phosphate + L-gamma-Glutamyl-L-leucine
